Organism: Homo sapiens
Source: DisGeNet, disease

Members (67):
1. ABCC2, ANK3, AQP4, ATP2A2, BDNF, BECN1, CASP1, CASP3, CASP8, CAT, CCL2, CCL3, CCR10, CCR2, CCR3, CCR7, CCR8, CCR9, CD40, CDH2, CNR1, CRH, DMD, EIF2AK2, EIF2AK3, EIF2S1, EPO, FOS, GAP43, GDNF, GRIA2, GRM1, GRM5, HMOX1, HSPB1, IL1RN, JUN, JUNB, JUND, KCNK5, KCNMA1, LAMP2, MEF2C, NGF, NOS1, NOS2, NTF3, NTRK2, NTRK3, PDXK
2. PNPO, PTGS2, PTK2B, RET, SCN8A, SLC12A5, SLC8A1, SLC8A3, SNTA1, SRC, SSTR1, SSTR2, SSTR3, SSTR4, SSTR5, TNF, VEGFA

Category: Complex Partial Status Epilepticus